PDE7A (Homo sapiens): relations recorded in Comparative Toxicogenomics Database
Gene-to-gene relations here were derived automatically, often by joining two papers through a shared chemical. They need not mean that one gene acts on the other.

PDE7A controls consumption of 3',5'-cyclic AMP [PMID 10618442, 10814504].
PDE7A has its expression controlled by NOG [PMID 27188386].
PDE7A is affected by 2,3,7,8-tetrachlorodibenzodioxine [PMID 21632981, 33387578]; 2-methylcholine [PMID 21179406]; 3-isobutyl-1-methyl-7H-xanthine [PMID 10618442]; Arsenic [PMID 25304211]; CGP 52608 [PMID 28238834]; FR900359 [PMID 37730182]; N(alpha)-methyl-L-tryptophan [PMID 31054353]; all-trans-retinoic acid [PMID 23724009]; aristolochic acid A [PMID 33212167]; arsenite(3-) [PMID 22959463]; benzo[a]pyrene [PMID 27901495, 30157460]; benzo[a]pyrene diol epoxide I [PMID 20382639]; benzo[e]pyrene [PMID 30157460]; bisphenol A [PMID 31601247]; bortezomib [PMID 20977926]; butanal [PMID 26079696]; cadmium sulfate [PMID 18654764]; cobalt dichloride [PMID 18654764]; crocidolite asbestos [PMID 29279043, 29523930]; cyclosporin A [PMID 20106945]; dipyridamole [PMID 10618442]; disodium selenite [PMID 18175754]; dorsomorphin [PMID 27188386]; doxorubicin [PMID 29803840]; lead(II) chloride [PMID 18654764].
PDE7A is affected by methapyrilene [PMID 30157460]; methylmercury chloride [PMID 23179753, 28001369]; methylparaben [PMID 31745603]; nickel atom [PMID 25583101]; papaverine [PMID 10618442]; pentanal [PMID 26079696]; phenylmercury acetate [PMID 26272509, 27188386]; roflumilast [PMID 15901792]; trichostatin A [PMID 26272509, 27188386]; tris(2-butoxyethyl) phosphate [PMID 29024780]; valproic acid [PMID 21427059, 23179753, 25979313, 26272509, 27188386, 28001369 and 1 more]; vorinostat [PMID 27188386].
PDE7A is in a complex with RORA.